Relations of Homo sapiens DGKI in HumanCyc, through Pathway Commons
These relations were computed from reaction records, so a cited paper may support only one of the underlying steps.

DGKI catalyses a step that follows the step catalysed by CEL; LIPC; LIPE [PMID 8812477]; LIPF; LIPG; LPL [PMID 1969408]; PLCB1 [PMID 1333955, 1374290, 1376928, 1599430, 1644792, 1705565 and 24 more]; PLCB2 [PMID 1333955, 1374290, 1376928, 1599430, 1644792, 1705565 and 24 more]; PLCB3 [PMID 1333955, 1374290, 1376928, 1599430, 1644792, 1705565 and 40 more]; PLCB4 [PMID 1333955, 1644792, 2167438, 2175712, 2550068, 2841328 and 32 more]; PLCD1 [PMID 1333955, 1644792, 2167438, 2175712, 2550068, 2841328 and 33 more]; PLCD3 [PMID 1333955, 1644792, 2167438, 2175712, 2550068, 2841328 and 32 more]; PLCD4 [PMID 1644792, 2167438, 7607669, 7612006, 7633416, 7789993 and 16 more]; PLCE1 [PMID 1333955, 1644792, 2167438, 2175712, 2550068, 2841328 and 32 more]; PLCG1 [PMID 1333955, 1644792, 2167438, 2175712, 2550068, 2841328 and 32 more]; PLCG2 [PMID 1333955, 1374290, 1376928, 1599430, 1644792, 1705565 and 41 more]; PLCH1 [PMID 1333955, 1644792, 2167438, 2175712, 2550068, 2841328 and 32 more]; PLCH2 [PMID 1333955, 1644792, 2167438, 2175712, 2550068, 2841328 and 32 more]; PLCZ1 [PMID 1333955, 1644792, 2167438, 2175712, 2550068, 2841328 and 32 more]; PNLIP [PMID 10769148]; PNLIPRP2; PNLIPRP3; PNPLA2; PNPLA3; PNPLA4.
DGKI catalyses a step that follows the step catalysed by SAMD8; SGMS1 [PMID 14685263, 17449912]; SGMS2 [PMID 2175712, 4339164, 4817756, 8626548, 11080611, 14685263 and 5 more].
DGKI catalyses a step that precedes the step catalysed by CDS1 [PMID 9115637]; CDS2 [PMID 9889000]; PCNA [PMID 9889000]; PROKR2 [PMID 9889000]; TMEM230 [PMID 9889000].
DGKI controls consumption of 1,2-diacyl-sn-glycerol [PMID 2175712, 8626548, 11080611, 18062770].
DGKI controls production of 1,2-diacyl-sn-glycerol 3-phosphate [PMID 2175712, 8626548, 11080611, 18062770].